Organism: Methanocaldococcus vulcanius (strain ATCC 700851 / DSM 12094 / M7) (Methanococcus vulcanius)

Sub-pathway: FAD from FMN
Step 1 of 1: FAD synthase, gene ribL (Metvu_0383), UniProt C9RF94, EC 2.7.7.2
  FMN + ATP + H(+) = FAD + diphosphate [RHEA:17237]
  Cofactors: a divalent metal cation
  Evidence for the pathway: by sequence model

Pathway: FAD biosynthesis (cofactor biosynthesis) in Methanocaldococcus vulcanius (strain ATCC 700851 / DSM 12094 / M7) (Methanococcus vulcanius).
